MNXR205939: reaction in the MetaNetX namespace

Reaction: [3-[2-Aminoethoxy(hydroxy)phosphoryl]oxy-2-hydroxypropyl] octadeca-9,12-dienoate + cholesterol ester = cholesterol + 1,2-distearoylphosphatidylethanolamine
Not balanced or not checked.
Compounds:
- [3-[2-Aminoethoxy(hydroxy)phosphoryl]oxy-2-hydroxypropyl] octadeca-9,12-dienoate (MNXM1373374; chebi:181325), C23H44NO7P, charge 0, SMILES CCCCCC=CCC=CCCCCCCCC(=O)OCC(O)COP(=O)(O)OCCN
- cholesterol ester (MNXM1564118; vmhM:xolest2_hs), C28H45O2*, charge 0, SMILES [*]C(=O)O[C@H]1CC[C@@]2(C)C(=CC[C@H]3[C@@H]4CC[C@H]([C@H](C)CCCC(C)C)[C@@]4(C)CC[C@@H]32)C1
- cholesterol (MNXM726122; chebi:16113), C27H46O, charge 0, SMILES CC(C)CCC[C@@H](C)[C@H]1CC[C@H]2[C@@H]3CC=C4C[C@@H](O)CC[C@]4(C)[C@H]3CC[C@]12C
- 1,2-distearoylphosphatidylethanolamine (MNXM733922; chebi:47764), C41H82NO8P, charge 0, SMILES CCCCCCCCCCCCCCCCCC(=O)OCC(COP(=O)(O)OCCN)OC(=O)CCCCCCCCCCCCCCCCC

The same reaction in each source database:
- VMH LCAT9e: cholesterol + phosphatidylethanolamine => cholesterol ester + 1-Linoleoylglycerophosphoethanolamine (Delta 9,12)
